# Mequitazine H1-Antihistamine Immune Response Action Pathway (SMP0175085, PW176772)

Organism: Homo sapiens
Category: Metabolite Pathway / Drug Action

## Summary
Mequitazine is an H1-antihistamine. H1-antihistamines interfere with the agonist action of histamine at the H1 receptor and are administered to attenuate inflammatory process in order to treat conditions such as allergic rhinitis, allergic conjunctivitis, and urticaria. H1-antihistamines act on H1 receptors in T-cells to inhibit the immune response, in blood vessels to constrict dilated blood vessels, and in smooth muscles of lungs and intestines to relax those muscles. H1-antihistamines interfere with the agonist action of histamine at the H1 receptor and are administered to attenuate inflammatory process in order to treat conditions such as allergic rhinitis, allergic conjunctivitis, and urticaria. Reducing the activity of the NF-κB immune response transcription factor through the phospholipase C and the phosphatidylinositol (PIP2) signalling pathways also decreases antigen presentation and the expression of pro-inflammatory cytokines, cell adhesion molecules, and chemotactic factors. Furthermore, lowering calcium ion concentration leads to increased mast cell stability which reduces further histamine release. First-generation antihistamines readily cross the blood-brain barrier and cause sedation and other adverse central nervous system (CNS) effects (e.g. nervousness and insomnia). Second-generation antihistamines are more selective for H1-receptors of the peripheral nervous system (PNS) and do not cross the blood-brain barrier. Consequently, these newer drugs elicit fewer adverse drug reactions.

## Proteins
Nuclear factor NF-kappa-B p105 subunit (NFKB1, P19838); Inositol 1,4,5-trisphosphate receptor type 1 (ITPR1, Q14643); Protein kinase C alpha type (PRKCA, P17252); Voltage-dependent P/Q-type calcium channel subunit alpha-1A (CACNA1A, O00555); Voltage-dependent L-type calcium channel subunit beta-1 (CACNB1, Q02641); Voltage-dependent calcium channel subunit alpha-2/delta-2 (CACNA2D2, Q9NY47); Histamine H1 receptor (HRH1, P35367); Phospholipase

## Genes in the diagram
PRKCB, GNAQ, PLCB1

## Compounds and other labels in the diagram
Antigen; Calcium; diacylglycerol; Histamine; Inhibition; Inositol 1,4,5-trisphosphate; Mequitazine; Phosphatidylinositol 4,5-bisphosphate; Protein

## References
PMID 22035879, PMID 7913608, PMID 2174351, PMID 29126136, PMID 11118617, PMID 10760467, PMID 9628581, PMID 7945203, PMID 7852357, PMID 7500840, PMID 11176968, PMID 10049321, PMID 8898206, PMID 1385409, PMID 1309651, PMID 7916667, PMID 9880589, PMID 10766861